Reaction: H2O + D-Fructose 1,6-bisphosphate <-> Phosphate + D-Fructose 6-phosphate (SABIO-RK) (part 2 of 2)

Spinacia oleracea: fructose-bisphosphatase (EC 3.1.3.11), P22418. Source: Oxidation-reduction and activation properties of chloroplast fructose 1,6-bisphosphatase with mutated regulatory site (PMID 11735429).
  H2O + D-Fructose 1,6-bisphosphate => Phosphate + D-Fructose 6-phosphate; cofactor Mg2+
  D-Fructose 1,6-bisphosphate + H2O => D-Fructose 6-phosphate + Phosphate; cofactor Mg2+
  H2O + D-Fructose 1,6-bisphosphate => D-Fructose 6-phosphate + Phosphate; cofactor Mg2+
  D-Fructose 1,6-bisphosphate + H2O => Phosphate + D-Fructose 6-phosphate; cofactor Mg2+
Spinacia oleracea: fructose-bisphosphatase (EC 3.1.3.11), P22418. Source: Efficient purification and molecular properties of spinach chloroplast fructose 1,6-bisphosphatase (PMID 12949).
  H2O + D-Fructose 1,6-bisphosphate => D-Fructose 6-phosphate + Phosphate; tissue leaf; cofactor Mg2+; rate law Hill Cooperativity; pH 8.8; concentration(D-Fructose 1,6-bisphosphate) 0 to 0.0004 M, concentration(Mg2+) 0.01 M, Hill coefficient(D-Fructose 1,6-bisphosphate) 3.3, S_half(D-Fructose 1,6-bisphosphate) 8e-05 M, concentration(unknown compound) 3.333e-07 katal l^-1
  H2O + D-Fructose 1,6-bisphosphate => Phosphate + D-Fructose 6-phosphate; tissue leaf; cofactor Mg2+; rate law Hill Cooperativity; pH 8.8; Hill coefficient(D-Fructose 1,6-bisphosphate) 3, concentration(unknown compound) 3.333e-07 katal l^-1, S_half(D-Fructose 1,6-bisphosphate) 8e-05 M, concentration(D-Fructose 1,6-bisphosphate) 0 to 0.0004 M, concentration(Mg2+) 0.01 M
  D-Fructose 1,6-bisphosphate + H2O => Phosphate + D-Fructose 6-phosphate; tissue leaf; cofactor Mg2+; rate law Hill Cooperativity; pH 8.2; concentration(D-Fructose 1,6-bisphosphate) 0 to 0.001 M, concentration(unknown compound) 3.333e-07 katal l^-1, concentration(Mg2+) 0.01 M, S_half(D-Fructose 1,6-bisphosphate) 0.00045 M, Hill coefficient(D-Fructose 1,6-bisphosphate) 3.6
  D-Fructose 1,6-bisphosphate + H2O => Phosphate + D-Fructose 6-phosphate; tissue leaf; cofactor Mg2+; rate law Hill Cooperativity; pH 8.2; concentration(Mg2+) 0.01 M, Hill coefficient(D-Fructose 1,6-bisphosphate) 3, concentration(D-Fructose 1,6-bisphosphate) 0 to 0.001 M, concentration(unknown compound) 3.333e-07 katal l^-1, S_half(D-Fructose 1,6-bisphosphate) 0.00045 M
  H2O + D-Fructose 1,6-bisphosphate => Phosphate + D-Fructose 6-phosphate; tissue leaf; cofactor Mg2+; rate law Hill Cooperativity; pH 8.8; concentration(unknown compound) 3.333e-07 katal l^-1, Hill coefficient(Mg2+) 3.1, concentration(Mg2+) 0 to 0.025 M, concentration(D-Fructose 1,6-bisphosphate) 8e-05 M
  D-Fructose 1,6-bisphosphate + H2O => D-Fructose 6-phosphate + Phosphate; tissue leaf; cofactor Mg2+; rate law Hill Cooperativity; pH 8.2; concentration(Mg2+) 0 to 0.025 M, concentration(unknown compound) 3.333e-07 katal l^-1, Hill coefficient(Mg2+) 3.7, concentration(D-Fructose 1,6-bisphosphate) 0.00045 M
  H2O + D-Fructose 1,6-bisphosphate => Phosphate + D-Fructose 6-phosphate; tissue leaf; cofactor Mg2+; rate law Hill Cooperativity; pH 8.8; Hill coefficient(Mg2+) 3.5, concentration(Mg2+) 0 to 0.025 M, concentration(unknown compound) 3.333e-07 katal l^-1, concentration(D-Fructose 1,6-bisphosphate) 8e-05 M
  H2O + D-Fructose 1,6-bisphosphate => Phosphate + D-Fructose 6-phosphate; tissue leaf; cofactor Mg2+; rate law Hill Cooperativity; pH 8.2; Hill coefficient(Mg2+) 3.3, concentration(unknown compound) 3.333e-07 katal l^-1, concentration(D-Fructose 1,6-bisphosphate) 0.00045 M, concentration(Mg2+) 0 to 0.025 M
Spinacia oleracea: fructose-bisphosphatase (EC 3.1.3.11), P22418. Source: Properties of Freshly Purified and Thiol-Treated Spinach Chloroplast Fructose Bisphosphatase (PMID 6248029).
  D-Fructose 1,6-bisphosphate + H2O => Phosphate + D-Fructose 6-phosphate; cofactor Mg2+
  H2O + D-Fructose 1,6-bisphosphate => D-Fructose 6-phosphate + Phosphate; cofactor Mg2+; rate law Michaelis-Menten; pH 8, 25 °C; Km(D-Fructose 1,6-bisphosphate) 3.3e-05 M, concentration(Mg2+) 0.01 M, concentration(D-Fructose 1,6-bisphosphate) 0 to 0.0004 M, Vmax 0.002567 mol s^-1 g^-1
  D-Fructose 1,6-bisphosphate + H2O => D-Fructose 6-phosphate + Phosphate; cofactor Mg2+; rate law Competitive product inhibition; pH 8, 25 °C; concentration(Phosphate) 0 to 0.02 M, Ki(Phosphate) 0.012 M, concentration(D-Fructose 1,6-bisphosphate) 0 to 0.0004 M, concentration(Mg2+) 0.01 M
  H2O + D-Fructose 1,6-bisphosphate => D-Fructose 6-phosphate + Phosphate; cofactor Mg2+; pH 8, 25 °C; concentration(Mg2+) 0 to 0.02 M, Km(Mg2+) 0.002 M, concentration(D-Fructose 1,6-bisphosphate) 0.001 M
  D-Fructose 1,6-bisphosphate + H2O => Phosphate + D-Fructose 6-phosphate; cofactor Mg2+; rate law Michaelis-Menten; pH 8, 25 °C; Vmax 0.002567 mol s^-1 g^-1, concentration(D-Fructose 1,6-bisphosphate) 0 to 0.0004 M, concentration(Phosphate) 0.005 M, concentration(Mg2+) 0.01 M, Km(D-Fructose 1,6-bisphosphate) 4.5e-05 M
  D-Fructose 1,6-bisphosphate + H2O => Phosphate + D-Fructose 6-phosphate; cofactor Mg2+; rate law Michaelis-Menten; pH 8, 25 °C; Vmax 0.002567 mol s^-1 g^-1, concentration(D-Fructose 1,6-bisphosphate) 0 to 0.0004 M, concentration(Mg2+) 0.01 M, Km(D-Fructose 1,6-bisphosphate) 6.3e-05 M, concentration(Phosphate) 0.01 M
  H2O + D-Fructose 1,6-bisphosphate => D-Fructose 6-phosphate + Phosphate; cofactor Mg2+; rate law Michaelis-Menten; pH 8, 25 °C; concentration(Mg2+) 0.01 M, concentration(D-Fructose 1,6-bisphosphate) 0 to 0.0004 M, concentration(Phosphate) 0.02 M, Vmax 0.002567 mol s^-1 g^-1, Km(D-Fructose 1,6-bisphosphate) 8.3e-05 M
Spinacia oleracea: fructose-bisphosphatase (EC 3.1.3.11), P22418. Source: Action of calcium ions on spinach (Spinacia oleracea) chloroplast fructose bisphosphatase and other enzymes of the Calvin cycle (PMID 6258561).
  D-Fructose 1,6-bisphosphate + H2O => Phosphate + D-Fructose 6-phosphate; tissue leaf; cofactor Mg2+
  H2O + D-Fructose 1,6-bisphosphate => D-Fructose 6-phosphate + Phosphate; tissue leaf; inhibited by Ca2+; cofactor Mg2+; rate law Noncompetitive inhibition; pH 8, 25 °C; Ki(Ca2+) 4e-05 M, concentration(Mg2+) 0.01 M, concentration(D-Fructose 1,6-bisphosphate) 0 to 0.0005 M, concentration(Ca2+) 0 to 0.0001 M
  H2O + D-Fructose 1,6-bisphosphate => Phosphate + D-Fructose 6-phosphate; tissue leaf; inhibited by Ca2+; cofactor Mg2+
  D-Fructose 1,6-bisphosphate + H2O => Phosphate + D-Fructose 6-phosphate; tissue leaf; inhibited by Ca2+; cofactor Mg2+
Spinacia oleracea: fructose-bisphosphatase (EC 3.1.3.11), P22418. Source: A simple procedure for purifying the major chloroplast fructose-1,6-bisphosphatase from spinach (Spinacia oleracea) and characterization of its stimulation by sub-femtomolar mercuric ions (PMID 9735161).
  D-Fructose 1,6-bisphosphate + H2O => Phosphate + D-Fructose 6-phosphate; tissue leaf; cofactor Mg2+; pH 8, 22 °C; concentration(Mg2+) 0.0024 M, Km(D-Fructose 1,6-bisphosphate) 0.00012 M, concentration(unknown compound) 0.00047 mg/ml, concentration(D-Fructose 1,6-bisphosphate) 0 to 0.0003 M
  H2O + D-Fructose 1,6-bisphosphate => D-Fructose 6-phosphate + Phosphate; tissue leaf; cofactor Mg2+; pH 8, 22 °C; Km(D-Fructose 1,6-bisphosphate) 7e-05 ± 2.5e-06 M, concentration(Mg2+) 0.0024 M, concentration(D-Fructose 1,6-bisphosphate) 0 to 0.0003 M, concentration(unknown compound) 0.00023 mg/ml, specific enz. activity 0.0025 mol s^-1 g^-1, kcat 125 s^-1
  D-Fructose 1,6-bisphosphate + H2O => Phosphate + D-Fructose 6-phosphate; tissue leaf; activated by Hg2+; cofactor Mg2+; pH 8, 22 °C; Activation constant(Hg2+) 2e-16 M, concentration(Hg2+) 0 to 2e-15 M, specific enz. activity 0.001175 mol s^-1 g^-1, concentration(Mg2+) 0.002 M, concentration(D-Fructose 1,6-bisphosphate) 0.001 M
Sus scrofa: fructose-bisphosphatase (EC 3.1.3.11).
  H2O + D-Fructose 1,6-bisphosphate => Phosphate + D-Fructose 6-phosphate; rate law Noncompetitive inhibition; recombinant; pH 7.5, 22 °C; concentration(D-Fructose 1,6-bisphosphate) 0 to 2e-05 M, Kd(Mg2+) 3.5e-07 ± 7e-08 M^2, Kd(D-Fructose 1,6-bisphosphate) 9e-07 ± 2e-07 M, concentration(Cd2+) 0 to 1.2e-05 M, Ki(Cd2+) 3e-07 ± 1e-07 M, concentration(Mg2+) 0.005 M, kcat 22 ± 1 s^-1, Km(D-Fructose 1,6-bisphosphate) 2e-06 ± 1e-07 M, Ki(Cd2+) 9.6e-08 ± 5e-09 M, Km(Mg2+) 7.4e-07 ± 5e-08 M^2
Sus scrofa: fructose-bisphosphatase (EC 3.1.3.11), FBP1 (P00636). Source: Origin of Cooperativity in the Activation of Fructose-1,6-bisphosphatase by Mg2 (PMID 14978036).
  D-Fructose 1,6-bisphosphate + H2O => D-Fructose 6-phosphate + Phosphate; cofactor Mg2+; rate law Rapid equilibrium random Ter Ter; recombinant; pH 7.5, 22 °C; concentration(Mg2+) 0.0004 to 0.003 M, kcat 22 ± 1 s^-1, Km(Mg2+) 7.4e-07 ± 5e-08 M^2, Km(D-Fructose 1,6-bisphosphate) 2e-06 ± 1e-07 M, Kd(D-Fructose 1,6-bisphosphate) 9e-07 ± 2e-07 M, Kd(Mg2+) 3.5e-07 ± 7e-08 M^2, concentration(D-Fructose 1,6-bisphosphate) 1e-06 to 2e-05 M
  H2O + D-Fructose 1,6-bisphosphate => Phosphate + D-Fructose 6-phosphate; inhibited by D-Fructose 2,6-bisphosphate; cofactor Mg2+; rate law Noncompetitive inhibition; recombinant; pH 7.5, 22 °C; Kd(D-Fructose 1,6-bisphosphate) 9e-07 ± 2e-07 M, Ki(D-Fructose 2,6-bisphosphate) 1.5e-07 ± 1e-08 M, Ki(D-Fructose 2,6-bisphosphate) 3.9e-08 ± 5e-09 M, kcat 22 ± 1 s^-1, concentration(Mg2+) 0 to 0.003 M, concentration(D-Fructose 1,6-bisphosphate) 1e-06 to 2e-05 M, Km(Mg2+) 7.4e-07 ± 5e-08 M^2, concentration(D-Fructose 2,6-bisphosphate) 0 to 3.6e-06 M, Kd(Mg2+) 3.5e-07 ± 7e-08 M^2, Km(D-Fructose 1,6-bisphosphate) 2e-06 ± 1e-07 M
  H2O + D-Fructose 1,6-bisphosphate => D-Fructose 6-phosphate + Phosphate; inhibited by D-Fructose 2,6-bisphosphate, AMP; cofactor Mg2+; recombinant; pH 7.5, 22 °C; Km(D-Fructose 1,6-bisphosphate) 1.8e-06 ± 1e-07 M, concentration(D-Fructose 1,6-bisphosphate) 0 to 2e-05 M, concentration(Mg2+) 0 to 0.005 M, kcat 22 ± 1 s^-1, Hill coefficient(Mg2+) 1.9 ± 0.1, IC50(AMP) 1.6e-06 ± 1e-07 M, Km(Mg2+) 6.7e-07 ± 4e-08 M^2, Ki(D-Fructose 2,6-bisphosphate) 1.2e-07 ± 1e-08 M
  D-Fructose 1,6-bisphosphate + H2O => D-Fructose 6-phosphate + Phosphate; inhibited by D-Fructose 2,6-bisphosphate, AMP; cofactor Mg2+; IC50(AMP) 3.8e-06 ± 2e-07 M, Hill coefficient(Mg2+) 1.9 ± 0.1, Km(Mg2+) 7.6e-07 ± 7e-08 M^2, Ki(D-Fructose 2,6-bisphosphate) 1.6e-07 ± 1e-08 M, kcat 5.3 ± 0.2 s^-1, concentration(Mg2+) 0 to 0.005 M, concentration(D-Fructose 1,6-bisphosphate) 0 to 2e-05 M, Km(D-Fructose 1,6-bisphosphate) 1.8e-06 ± 1e-07 M
  H2O + D-Fructose 1,6-bisphosphate => D-Fructose 6-phosphate + Phosphate; inhibited by AMP, D-Fructose 2,6-bisphosphate; cofactor Mg2+; concentration(D-Fructose 1,6-bisphosphate) 0 to 2e-05 M, Ki(D-Fructose 2,6-bisphosphate) 1.7e-07 ± 1e-08 M, concentration(Mg2+) 0 to 0.005 M, kcat 3.9 ± 0.2 s^-1, Km(D-Fructose 1,6-bisphosphate) 1.3e-06 ± 1e-07 M, Km(Mg2+) 3.2e-07 ± 4e-08 M^2, Hill coefficient(Mg2+) 2 ± 0.1, IC50(AMP) 6.9e-06 ± 4e-07 M
  D-Fructose 1,6-bisphosphate + H2O => Phosphate + D-Fructose 6-phosphate; inhibited by AMP, D-Fructose 2,6-bisphosphate; cofactor Mg2+; Km(D-Fructose 1,6-bisphosphate) 1.1e-06 ± 1e-07 M, IC50(AMP) 7.4e-06 ± 2e-07 M, Ki(D-Fructose 2,6-bisphosphate) 6.1e-07 ± 4e-08 M, concentration(Mg2+) 0 to 0.005 M, Km(Mg2+) 3.4e-07 ± 5e-08 M^2, kcat 5.8 ± 0.3 s^-1, concentration(D-Fructose 1,6-bisphosphate) 0 to 2e-05 M, Hill coefficient(Mg2+) 1.8 ± 0.1
Sus scrofa: fructose-bisphosphatase (EC 3.1.3.11), FBP1 (P00636). Source: R-state AMP complex reveals initial steps of the quaternary transition of fructose-1,6-bisphosphatase (PMID 15767255).
  H2O + D-Fructose 1,6-bisphosphate => Phosphate + D-Fructose 6-phosphate; cofactor Mg2+; rate law Michaelis-Menten; recombinant; pH 7.5, 22 °C; kcat 20 ± 1 s^-1, Km(D-Fructose 1,6-bisphosphate) 1.2e-06 ± 5e-08 M, concentration(Mg2+) 0.005 M, concentration(D-Fructose 1,6-bisphosphate) 5e-07 to 2e-05 M
  H2O + D-Fructose 1,6-bisphosphate => D-Fructose 6-phosphate + Phosphate; cofactor Mg2+; rate law Hill Cooperativity; recombinant; pH 7.5, 22 °C; concentration(D-Fructose 1,6-bisphosphate) 2e-05 M, Hill coefficient(Mg2+) 1.7 ± 0.1, S_half(Mg2+) 0.00084 ± 4e-05 M, concentration(Mg2+) 0.0001 to 0.005 M
  D-Fructose 1,6-bisphosphate + H2O => D-Fructose 6-phosphate + Phosphate; inhibited by AMP; cofactor Mg2+; rate law Hill Cooperativity; recombinant; pH 7.5, 22 °C; concentration(D-Fructose 1,6-bisphosphate) 2e-05 M, concentration(AMP) 0 to 0.0005 M, Hill coefficient(AMP) 2.2 ± 0.1, concentration(Mg2+) 0.0008 M, S_half(AMP) 1.23e-06 ± 4e-08 M
  H2O + D-Fructose 1,6-bisphosphate => Phosphate + D-Fructose 6-phosphate; inhibited by AMP; cofactor Mg2+; rate law Competitive inhibition; recombinant; pH 7.5, 22 °C; concentration(Mg2+) 0.0008 to 0.003 M, Ki(AMP) 6e-13 ± 1e-13 M^2, concentration(AMP) 0 to 0.00015 M, Km(Mg2+) 7.8e-07 ± 2e-07 M^2, concentration(D-Fructose 1,6-bisphosphate) 2e-05 M
  H2O + D-Fructose 1,6-bisphosphate => Phosphate + D-Fructose 6-phosphate; inhibited by Fructose 2,6-bisphosphate; cofactor Mg2+; rate law Competitive inhibition; recombinant; pH 7.5, 22 °C; Km(D-Fructose 1,6-bisphosphate) 2.4e-06 ± 4e-07 M, concentration(Mg2+) 0.005 M, concentration(D-Fructose 1,6-bisphosphate) 1e-06 to 6e-06 M, concentration(Fructose 2,6-bisphosphate) 0 to 1e-06 M, Ki(Fructose 2,6-bisphosphate) 2.3e-07 ± 4e-08 M
  D-Fructose 1,6-bisphosphate + H2O => D-Fructose 6-phosphate + Phosphate; cofactor Mg2+; kcat 11.3 ± 0.6 s^-1, concentration(D-Fructose 1,6-bisphosphate) 5e-07 to 2e-05 M, concentration(Mg2+) 0.002 M, Km(D-Fructose 1,6-bisphosphate) 9.4e-07 ± 4e-08 M
  H2O + D-Fructose 1,6-bisphosphate => D-Fructose 6-phosphate + Phosphate; cofactor Mg2+; Hill coefficient(Mg2+) 2.1 ± 0.2, concentration(D-Fructose 1,6-bisphosphate) 2e-05 M, S_half(Mg2+) 0.00014 ± 3e-05 M, concentration(Mg2+) 0.0001 to 0.005 M
  D-Fructose 1,6-bisphosphate + H2O => Phosphate + D-Fructose 6-phosphate; inhibited by AMP; cofactor Mg2+; concentration(D-Fructose 1,6-bisphosphate) 2e-05 M, Hill coefficient(AMP) 2.5 ± 0.1, concentration(AMP) 0 to 0.0005 M, S_half(AMP) 6.2e-05 ± 1e-06 M, concentration(Mg2+) 0.00015 M
  D-Fructose 1,6-bisphosphate + H2O => D-Fructose 6-phosphate + Phosphate; inhibited by AMP; cofactor Mg2+; concentration(D-Fructose 1,6-bisphosphate) 2e-05 M, Km(Mg2+) 8.7e-08 ± 5e-09 M^2, concentration(AMP) 0 to 0.00015 M, concentration(Mg2+) 0.0002 to 0.0006 M, Ki(AMP) 3e-09 ± 2e-10 M^2
  H2O + D-Fructose 1,6-bisphosphate => D-Fructose 6-phosphate + Phosphate; inhibited by Fructose 2,6-bisphosphate; cofactor Mg2+; Km(D-Fructose 1,6-bisphosphate) 1.2e-06 ± 1e-07 M, concentration(Fructose 2,6-bisphosphate) 0 to 1e-06 M, concentration(Mg2+) 0.002 M, concentration(D-Fructose 1,6-bisphosphate) 1e-06 to 6e-06 M, Ki(Fructose 2,6-bisphosphate) 3.8e-07 ± 4e-08 M
Sus scrofa: fructose-bisphosphatase (EC 3.1.3.11), FBP1 (P00636). Source: Fructose-1,6-biphosphatase: Arginine-22 is involved in stabilization of the T allosteric state (PMID 7577911).
  H2O + D-Fructose 1,6-bisphosphate => D-Fructose 6-phosphate + Phosphate; tissue kidney; activated by Mg2+; rate law Substrate inhibition; recombinant; pH 7.5, 30 °C; Vmax 0.0005667 mol s^-1 g^-1, concentration(D-Fructose 1,6-bisphosphate) 0 to 0.00025 M, Km(D-Fructose 1,6-bisphosphate) 1.4e-06 ± 3e-07 M, kcat 21 ± 1 s^-1, concentration(Mg2+) 0.002 M
  D-Fructose 1,6-bisphosphate + H2O => D-Fructose 6-phosphate + Phosphate; tissue kidney; activated by Mg2+; rate law Hill Cooperativity; recombinant; pH 7.5, 30 °C; concentration(D-Fructose 1,6-bisphosphate) 1.75e-05 M, concentration(Mg2+) 0 to 0.01 M, Vmax 0.0005667 mol s^-1 g^-1, Hill coefficient(Mg2+) 2, S_half(Mg2+) 0.00034 M, kcat 21 ± 1 s^-1
  H2O + D-Fructose 1,6-bisphosphate => Phosphate + D-Fructose 6-phosphate; tissue kidney; activated by Mg2+; inhibited by AMP; rate law Inhibition; recombinant; pH 7.5, 30 °C; Vmax 0.0005667 mol s^-1 g^-1, concentration(Mg2+) 0.003 M, kcat 21 ± 1 s^-1, concentration(D-Fructose 1,6-bisphosphate) 1.75e-05 M, concentration(AMP) 0 to 0.001 M, IC50(AMP) 4.4e-06 M
  H2O + D-Fructose 1,6-bisphosphate => Phosphate + D-Fructose 6-phosphate; tissue kidney; activated by Mg2+; inhibited by D-Fructose 2,6-bisphosphate; rate law Competitive inhibition; recombinant; pH 7.5, 30 °C; Km(D-Fructose 1,6-bisphosphate) 1.4e-06 ± 3e-07 M, concentration(Mg2+) 0.002 M, Ki(D-Fructose 2,6-bisphosphate) 6.5e-08 ± 5e-09 M, concentration(D-Fructose 1,6-bisphosphate) 7e-06 M, concentration(D-Fructose 2,6-bisphosphate) 0 to 3e-06 M, Vmax 0.0005667 mol s^-1 g^-1, kcat 21 ± 1 s^-1
  H2O + D-Fructose 1,6-bisphosphate => Phosphate + D-Fructose 6-phosphate; tissue kidney; activated by Mg2+; concentration(D-Fructose 1,6-bisphosphate) 0 to 0.00025 M, kcat 27 ± 1 s^-1, concentration(Mg2+) 0.002 M, Vmax 0.0007333 mol s^-1 g^-1, Km(D-Fructose 1,6-bisphosphate) 1.1e-06 ± 1e-07 M
  D-Fructose 1,6-bisphosphate + H2O => Phosphate + D-Fructose 6-phosphate; tissue kidney; activated by Mg2+; S_half(Mg2+) 0.00027 M, concentration(Mg2+) 0 to 0.01 M, Hill coefficient(Mg2+) 2, kcat 27 ± 1 s^-1, Vmax 0.0007333 mol s^-1 g^-1, concentration(D-Fructose 1,6-bisphosphate) 1.75e-05 M
  H2O + D-Fructose 1,6-bisphosphate => Phosphate + D-Fructose 6-phosphate; tissue kidney; activated by Mg2+; inhibited by AMP; kcat 27 ± 1 s^-1, concentration(Mg2+) 0.003 M, concentration(D-Fructose 1,6-bisphosphate) 1.75e-05 M, Vmax 0.0007333 mol s^-1 g^-1, IC50(AMP) 4.4e-05 M, concentration(AMP) 0 to 0.001 M
  H2O + D-Fructose 1,6-bisphosphate => Phosphate + D-Fructose 6-phosphate; tissue kidney; activated by Mg2+; inhibited by D-Fructose 2,6-bisphosphate; concentration(Mg2+) 0.002 M, kcat 27 ± 1 s^-1, concentration(D-Fructose 2,6-bisphosphate) 0 to 3e-06 M, concentration(D-Fructose 1,6-bisphosphate) 7e-06 M, Vmax 0.0007333 mol s^-1 g^-1, Ki(D-Fructose 2,6-bisphosphate) 2.9e-08 ± 2e-09 M, Km(D-Fructose 1,6-bisphosphate) 1.1e-06 ± 1e-07 M
Sus scrofa: fructose-bisphosphatase (EC 3.1.3.11), FBP1 (P00636). Source: Replacement of glutamic acid 29 with glutamine leads to a loss of cooperativity for AMP with porcine fructose-1,6-bisphosphatase (PMID 7907084).
  H2O + D-Fructose 1,6-bisphosphate => D-Fructose 6-phosphate + Phosphate; tissue liver; activated by Mg2+; recombinant; pH 7.5, 24 °C; Km(D-Fructose 1,6-bisphosphate) 1.96e-06 ± 2e-07 M, kcat 12.5 s^-1, Hill coefficient(Mg2+) 2 ± 0.05, Km(Mg2+) 3e-07 ± 1e-07 M^2
  H2O + D-Fructose 1,6-bisphosphate => D-Fructose 6-phosphate + Phosphate; tissue liver; activated by Mg2+; kcat 13.1 s^-1, Km(Mg2+) 2.78e-07 ± 4e-09 M^2, Hill coefficient(Mg2+) 2.03 ± 0.14, Km(D-Fructose 1,6-bisphosphate) 2.03e-06 ± 9e-08 M
  D-Fructose 1,6-bisphosphate + H2O => Phosphate + D-Fructose 6-phosphate; tissue liver; activated by Mg2+; Hill coefficient(Mg2+) 2 ± 0.06, kcat 15.6 s^-1, Km(D-Fructose 1,6-bisphosphate) 1.96e-06 ± 8e-08 M, Km(Mg2+) 2.63e-07 ± 3e-09 M^2
  H2O + D-Fructose 1,6-bisphosphate => Phosphate + D-Fructose 6-phosphate; tissue liver; activated by Mg2+; inhibited by AMP; rate law Competitive inhibition; recombinant; pH 7.5, 24 °C; Ki(AMP) 1.8e-11 ± 3.2e-12 M^2, concentration(Mg2+) 0.005 M, Km(Mg2+) 3e-07 ± 1e-07 M^2, kcat 12.5 s^-1
  D-Fructose 1,6-bisphosphate + H2O => D-Fructose 6-phosphate + Phosphate; tissue liver; activated by Mg2+; inhibited by AMP; Ki(AMP) 0.000135 ± 2.5e-05 M, concentration(Mg2+) 0.005 M, kcat 13.1 s^-1, Km(Mg2+) 2.78e-07 ± 4e-09 M^2, concentration(AMP) 5e-06 to 2e-05 M
  D-Fructose 1,6-bisphosphate + H2O => D-Fructose 6-phosphate + Phosphate; tissue liver; activated by Mg2+; inhibited by AMP; concentration(AMP) 0 to 0.0006 M, Km(Mg2+) 2.63e-07 ± 3e-09 M^2, Ki(AMP) 1.17e-09 ± 3.06e-10 M^2, concentration(Mg2+) 0.005 M, kcat 15.6 s^-1
  D-Fructose 1,6-bisphosphate + H2O => D-Fructose 6-phosphate + Phosphate; tissue liver; activated by Mg2+; inhibited by D-Fructose 2,6-bisphosphate; rate law Inhibition; recombinant; pH 7.5, 24 °C; Ki(D-Fructose 2,6-bisphosphate) 9.3e-07 ± 1.5e-07 M
  H2O + D-Fructose 1,6-bisphosphate => D-Fructose 6-phosphate + Phosphate; tissue liver; activated by Mg2+; inhibited by D-Fructose 2,6-bisphosphate; Ki(D-Fructose 2,6-bisphosphate) 2e-07 ± 2e-08 M
  D-Fructose 1,6-bisphosphate + H2O => Phosphate + D-Fructose 6-phosphate; tissue liver; activated by Mg2+; inhibited by D-Fructose 2,6-bisphosphate; Ki(D-Fructose 2,6-bisphosphate) 7.6e-07 ± 5e-08 M
Sus scrofa: fructose-bisphosphatase (EC 3.1.3.11), FBP1 (P00636). Source: Shared active sites of fructose-1,6-bisphosphatase. Arginine 243 mediates substrate binding and fructose 2,6-bisphosphate inhibition (PMID 7989306).
  D-Fructose 1,6-bisphosphate + H2O => D-Fructose 6-phosphate + Phosphate; tissue kidney; activated by Mg2+; rate law Michaelis-Menten; recombinant; pH 7.5, 30 °C; concentration(D-Fructose 1,6-bisphosphate) 0 to 7e-05 M, Vmax 0.0005 katal g^-1, concentration(Mg2+) 0.002 M, kcat 18.4 ± 0.4 s^-1, Km(D-Fructose 1,6-bisphosphate) 1.7e-06 ± 3e-07 M
  H2O + D-Fructose 1,6-bisphosphate => Phosphate + D-Fructose 6-phosphate; tissue kidney; activated by Mg2+; rate law Hill Cooperativity; recombinant; pH 7.5, 30 °C; concentration(D-Fructose 1,6-bisphosphate) 1.4e-05 M, concentration(Mg2+) 0 to 0.01 M, Vmax 0.0005 katal g^-1, kcat 18.4 ± 0.4 s^-1, Hill coefficient(Mg2+) 2.1 ± 0.1, S_half(Mg2+) 0.00039 ± 4e-05 M
  D-Fructose 1,6-bisphosphate + H2O => Phosphate + D-Fructose 6-phosphate; tissue kidney; activated by Mg2+; inhibited by AMP; rate law Allosteric inhibition; recombinant; pH 7.5, 30 °C; IC50(AMP) 3.2e-06 ± 3e-07 M, concentration(D-Fructose 1,6-bisphosphate) 1.4e-05 M, kcat 18.4 ± 0.4 s^-1, concentration(AMP) 0 to 0.0001 M, concentration(Mg2+) 0.003 M
  H2O + D-Fructose 1,6-bisphosphate => D-Fructose 6-phosphate + Phosphate; tissue kidney; activated by Mg2+; inhibited by D-Fructose 2,6-bisphosphate; rate law Competitive inhibition; recombinant; pH 7.5, 30 °C; Vmax 0.0005 katal g^-1, concentration(D-Fructose 1,6-bisphosphate) 7e-06 to 1.4e-05 M, Ki(D-Fructose 2,6-bisphosphate) 9.8e-08 ± 7e-09 M, concentration(D-Fructose 2,6-bisphosphate) 0 to 4e-06 M, Km(D-Fructose 1,6-bisphosphate) 1.7e-06 ± 3e-07 M, concentration(Mg2+) 0.003 M, kcat 18.4 ± 0.4 s^-1
  H2O + D-Fructose 1,6-bisphosphate => D-Fructose 6-phosphate + Phosphate; tissue kidney; activated by Mg2+; concentration(D-Fructose 1,6-bisphosphate) 0 to 0.001 M, Km(D-Fructose 1,6-bisphosphate) 3.5e-05 ± 1e-06 M, concentration(Mg2+) 0.002 M, kcat 8.5 ± 0.2 s^-1
  H2O + D-Fructose 1,6-bisphosphate => Phosphate + D-Fructose 6-phosphate; tissue kidney; activated by Mg2+; concentration(Mg2+) 0 to 0.01 M, S_half(Mg2+) 0.00096 ± 3e-05 M, Hill coefficient(Mg2+) 1.8 ± 0.1, kcat 8.5 ± 0.2 s^-1, concentration(D-Fructose 1,6-bisphosphate) 0.00015 M
  D-Fructose 1,6-bisphosphate + H2O => Phosphate + D-Fructose 6-phosphate; tissue kidney; activated by Mg2+; inhibited by AMP; IC50(AMP) 1.9e-05 ± 3e-06 M, concentration(AMP) 0 to 0.0001 M, concentration(Mg2+) 0.005 M, concentration(D-Fructose 1,6-bisphosphate) 0.000175 M, kcat 8.5 ± 0.2 s^-1
  H2O + D-Fructose 1,6-bisphosphate => D-Fructose 6-phosphate + Phosphate; tissue kidney; activated by Mg2+; inhibited by D-Fructose 2,6-bisphosphate; Ki(D-Fructose 2,6-bisphosphate) 0.000101 ± 7e-06 M, Km(D-Fructose 1,6-bisphosphate) 3.5e-05 ± 1e-06 M, concentration(D-Fructose 1,6-bisphosphate) 7e-06 to 1.4e-05 M, concentration(Mg2+) 0.005 M, kcat 8.5 ± 0.2 s^-1, concentration(D-Fructose 2,6-bisphosphate) 0 to 0.001 M
  D-Fructose 1,6-bisphosphate + H2O => Phosphate + D-Fructose 6-phosphate; tissue kidney; activated by Mg2+; inhibited by AMP; rate law Catalytic activation with competitive inhibition; recombinant; pH 7.5, 30 °C; kcat 19 ± 0.4 s^-1, concentration(AMP) 0 to 0.0001 M, Ki(AMP) 2.2e-13 ± 3e-14 M^2, concentration(D-Fructose 1,6-bisphosphate) 0 to 7e-05 M, Km(D-Fructose 1,6-bisphosphate) 2e-06 ± 3e-07 M, Km(Mg2+) 1.9e-07 ± 2e-08 M^2, concentration(Mg2+) 0 to 0.01 M
  D-Fructose 1,6-bisphosphate + H2O => D-Fructose 6-phosphate + Phosphate; tissue kidney; activated by Mg2+; inhibited by AMP; Km(D-Fructose 1,6-bisphosphate) 2.2e-05 ± 2e-06 M, concentration(AMP) 0 to 0.0001 M, Ki(AMP) 4.7e-12 ± 5e-13 M^2, kcat 10.2 ± 0.2 s^-1, Km(Mg2+) 5.6e-07 ± 8e-08 M^2, concentration(Mg2+) 0 to 0.01 M, concentration(D-Fructose 1,6-bisphosphate) 0 to 0.001 M
Sus scrofa: fructose-bisphosphatase (EC 3.1.3.11), FBP1 (P00636). Source: Site-directed mutagenesis of residues at subunit interfaces of porcine fructose-1,6-bisphosphatase (PMID 8621693).
  D-Fructose 1,6-bisphosphate + H2O => Phosphate + D-Fructose 6-phosphate; tissue liver; cofactor Mg2+; rate law Random Bi Bi; recombinant; pH 7.5, 24 °C; concentration(D-Fructose 1,6-bisphosphate) 1.2e-05 to 5e-05 M, concentration(Mg2+) 0.005 M, Hill coefficient(Mg2+) 1.97 ± 0.12, kcat 18 ± 1.7 s^-1, Km(D-Fructose 1,6-bisphosphate) 3.51e-06 ± 2.4e-07 M, Km(Mg2+) 4.9e-07 ± 2.2e-07 M^2
  D-Fructose 1,6-bisphosphate + H2O => D-Fructose 6-phosphate + Phosphate; tissue liver; cofactor Mg2+; Km(Mg2+) 4.63e-06 ± 3.2e-07 M^2, Hill coefficient(Mg2+) 1.9 ± 0.04, kcat 21.1 ± 1.31 s^-1, concentration(D-Fructose 1,6-bisphosphate) 1.2e-05 to 5e-05 M, concentration(Mg2+) 0.005 M, Km(D-Fructose 1,6-bisphosphate) 2.45e-06 ± 1e-07 M
  H2O + D-Fructose 1,6-bisphosphate => Phosphate + D-Fructose 6-phosphate; tissue liver; cofactor Mg2+; Km(Mg2+) 2.59e-06 ± 6.6e-07 M^2, concentration(D-Fructose 1,6-bisphosphate) 1.2e-05 to 5e-05 M, concentration(Mg2+) 0.005 M, kcat 19.8 ± 1.4 s^-1, Hill coefficient(Mg2+) 1.78 ± 0.08, Km(D-Fructose 1,6-bisphosphate) 1.32e-06 ± 1.8e-07 M
  H2O + D-Fructose 1,6-bisphosphate => D-Fructose 6-phosphate + Phosphate; tissue liver; cofactor Mg2+; Hill coefficient(Mg2+) 1.85 ± 0.14, concentration(D-Fructose 1,6-bisphosphate) 1.2e-05 to 5e-05 M, kcat 21.9 ± 4.3 s^-1, Km(Mg2+) 5.5e-07 ± 5e-08 M^2, concentration(Mg2+) 0.005 M, Km(D-Fructose 1,6-bisphosphate) 2.12e-06 ± 1.6e-07 M
  H2O + D-Fructose 1,6-bisphosphate => D-Fructose 6-phosphate + Phosphate; tissue liver; cofactor Mg2+; Hill coefficient(Mg2+) 2.44 ± 0.03, Km(D-Fructose 1,6-bisphosphate) 2.54e-06 ± 1.3e-07 M, Km(Mg2+) 3e-07 ± 1e-07 M^2, concentration(Mg2+) 0.005 M, kcat 41.1 ± 6.46 s^-1, concentration(D-Fructose 1,6-bisphosphate) 1.2e-05 to 5e-05 M
  H2O + D-Fructose 1,6-bisphosphate => D-Fructose 6-phosphate + Phosphate; tissue liver; cofactor Mg2+; kcat 20.9 ± 1.54 s^-1, concentration(Mg2+) 0.005 M, Km(D-Fructose 1,6-bisphosphate) 1e-06 ± 8e-08 M, concentration(D-Fructose 1,6-bisphosphate) 1.2e-05 to 5e-05 M, Hill coefficient(Mg2+) 2.11 ± 0.21, Km(Mg2+) 1.08e-06 ± 1.5e-07 M^2
  H2O + D-Fructose 1,6-bisphosphate => Phosphate + D-Fructose 6-phosphate; tissue liver; inhibited by AMP; cofactor Mg2+; rate law Inhibition; recombinant; pH 7.5, 24 °C; Km(Mg2+) 4.9e-07 ± 2.2e-07 M^2, kcat 18 ± 1.7 s^-1, concentration(Mg2+) 0.005 M, concentration(D-Fructose 1,6-bisphosphate) 1e-05 M, Hill coefficient(AMP) 2, concentration(AMP) 2e-06 to 4.5e-06 M, Kd(AMP) 2.05e-11 ± 5.72e-12 M^2, Km(D-Fructose 1,6-bisphosphate) 3.51e-06 ± 2.4e-07 M
  D-Fructose 1,6-bisphosphate + H2O => D-Fructose 6-phosphate + Phosphate; tissue liver; inhibited by AMP; cofactor Mg2+; kcat 21.1 ± 1.31 s^-1, Km(D-Fructose 1,6-bisphosphate) 2.45e-06 ± 1e-07 M, Hill coefficient(AMP) 2, concentration(Mg2+) 0.005 M, concentration(D-Fructose 1,6-bisphosphate) 1e-05 M, Kd(AMP) 7.52e-12 ± 3.8e-13 M^2, concentration(AMP) 2e-06 to 4.5e-06 M, Km(Mg2+) 4.63e-06 ± 3.2e-07 M^2
  D-Fructose 1,6-bisphosphate + H2O => D-Fructose 6-phosphate + Phosphate; tissue liver; inhibited by AMP; cofactor Mg2+; Kd(AMP) 1.7e-11 ± 1.07e-12 M^2, concentration(AMP) 2e-06 to 4.5e-06 M, Km(D-Fructose 1,6-bisphosphate) 1.32e-06 ± 1.8e-07 M, concentration(D-Fructose 1,6-bisphosphate) 1e-05 M, concentration(Mg2+) 0.005 M, Hill coefficient(AMP) 2, Km(Mg2+) 2.59e-06 ± 6.6e-07 M^2, kcat 19.8 ± 1.4 s^-1
  H2O + D-Fructose 1,6-bisphosphate => D-Fructose 6-phosphate + Phosphate; tissue liver; inhibited by AMP; cofactor Mg2+; Kd(AMP) 6.22e-10 ± 1.93e-10 M^2, Km(Mg2+) 5.5e-07 ± 5e-08 M^2, Hill coefficient(AMP) 2, Km(D-Fructose 1,6-bisphosphate) 2.12e-06 ± 1.6e-07 M, kcat 21.9 ± 4.3 s^-1, concentration(D-Fructose 1,6-bisphosphate) 1e-05 M, concentration(AMP) 2e-06 to 4.5e-06 M, concentration(Mg2+) 0.005 M
  D-Fructose 1,6-bisphosphate + H2O => Phosphate + D-Fructose 6-phosphate; tissue liver; inhibited by AMP; cofactor Mg2+; Kd(AMP) 2.99e-06 ± 4.9e-07 M, concentration(AMP) 2e-06 to 4.5e-06 M, concentration(D-Fructose 1,6-bisphosphate) 1e-05 M, Km(Mg2+) 3e-07 ± 1e-07 M^2, concentration(Mg2+) 0.005 M, kcat 41.1 ± 6.46 s^-1, Hill coefficient(AMP) 2, Km(D-Fructose 1,6-bisphosphate) 2.54e-06 ± 1.3e-07 M
  H2O + D-Fructose 1,6-bisphosphate => Phosphate + D-Fructose 6-phosphate; tissue liver; inhibited by AMP; cofactor Mg2+; concentration(AMP) 2e-06 to 4.5e-06 M, Hill coefficient(AMP) 2, kcat 20.9 ± 1.54 s^-1, concentration(Mg2+) 0.005 M, Kd(AMP) 2.761e-08 ± 4.544e-09 M^2, Km(D-Fructose 1,6-bisphosphate) 1e-06 ± 8e-08 M, Km(Mg2+) 1.08e-06 ± 1.5e-07 M^2, concentration(D-Fructose 1,6-bisphosphate) 1e-05 M
Sus scrofa: fructose-bisphosphatase (EC 3.1.3.11), FBP1 (P00636). Source: Importance of the dimer-dimer interface for allosteric signal transduction and AMP cooperativity of pig kidney fructose-1,6-bisphosphatase. Site-specific mutagenesis studies of Glu-192 and Asp-187 residues on the 190`s loop (PMID 9030572).
  D-Fructose 1,6-bisphosphate + H2O => D-Fructose 6-phosphate + Phosphate; tissue kidney; activated by Mg2+; rate law Substrate inhibition; recombinant; pH 7.5, 30 °C; kcat 21 ± 1 s^-1, concentration(Mg2+) 0.002 M, Km(D-Fructose 1,6-bisphosphate) 1.4e-06 ± 3e-07 M, concentration(D-Fructose 1,6-bisphosphate) 0 to 0.00015 M
  H2O + D-Fructose 1,6-bisphosphate => Phosphate + D-Fructose 6-phosphate; tissue kidney; activated by Mg2+; rate law Hill Cooperativity; recombinant; pH 7.5, 30 °C; Hill coefficient(Mg2+) 1.8 ± 0.5, S_half(Mg2+) 0.00034 M, concentration(D-Fructose 1,6-bisphosphate) 1.75e-05 M, kcat 21 ± 1 s^-1, concentration(Mg2+) 0 to 0.002 M
  D-Fructose 1,6-bisphosphate + H2O => D-Fructose 6-phosphate + Phosphate; tissue kidney; activated by Mg2+; inhibited by AMP; rate law Allosteric inhibition; recombinant; pH 7.5, 30 °C; concentration(D-Fructose 1,6-bisphosphate) 3.5e-05 M, Ki(AMP) 2.8e-06 M, kcat 21 ± 1 s^-1, concentration(AMP) 1e-07 to 0.1 M, Hill coefficient(AMP) 2, concentration(Mg2+) 0.002 M
  H2O + D-Fructose 1,6-bisphosphate => Phosphate + D-Fructose 6-phosphate; tissue kidney; activated by Mg2+; inhibited by D-Fructose 2,6-bisphosphate; rate law Competitive inhibition; recombinant; pH 7.5, 30 °C; Ki(D-Fructose 2,6-bisphosphate) 6.5e-08 ± 5e-09 M, kcat 21 ± 1 s^-1, concentration(D-Fructose 1,6-bisphosphate) 1.75e-05 M, concentration(Mg2+) 0.002 M, Km(D-Fructose 1,6-bisphosphate) 1.4e-06 ± 3e-07 M
  H2O + D-Fructose 1,6-bisphosphate => Phosphate + D-Fructose 6-phosphate; tissue kidney; activated by Mg2+; concentration(Mg2+) 0.002 M, kcat 22 ± 1 s^-1, concentration(D-Fructose 1,6-bisphosphate) 0 to 0.00015 M, Km(D-Fructose 1,6-bisphosphate) 7e-07 ± 1e-07 M
  D-Fructose 1,6-bisphosphate + H2O => D-Fructose 6-phosphate + Phosphate; tissue kidney; activated by Mg2+; Km(D-Fructose 1,6-bisphosphate) 1.6e-06 ± 3e-07 M, concentration(D-Fructose 1,6-bisphosphate) 0 to 0.00015 M, kcat 13 ± 1 s^-1, concentration(Mg2+) 0.002 M
  H2O + D-Fructose 1,6-bisphosphate => D-Fructose 6-phosphate + Phosphate; tissue kidney; activated by Mg2+; concentration(D-Fructose 1,6-bisphosphate) 0 to 0.00015 M, Km(D-Fructose 1,6-bisphosphate) 3.3e-06 ± 1.8e-06 M, concentration(Mg2+) 0.002 M, kcat 15 ± 4 s^-1
  H2O + D-Fructose 1,6-bisphosphate => D-Fructose 6-phosphate + Phosphate; tissue kidney; activated by Mg2+; concentration(Mg2+) 0 to 0.002 M, Hill coefficient(Mg2+) 1.4 ± 0.1, S_half(Mg2+) 0.00049 M, concentration(D-Fructose 1,6-bisphosphate) 1.75e-05 M, kcat 22 ± 1 s^-1
  D-Fructose 1,6-bisphosphate + H2O => D-Fructose 6-phosphate + Phosphate; tissue kidney; activated by Mg2+; Hill coefficient(Mg2+) 1.7 ± 0.1, S_half(Mg2+) 0.00116 M, kcat 13 ± 1 s^-1, concentration(Mg2+) 0 to 0.002 M, concentration(D-Fructose 1,6-bisphosphate) 1.75e-05 M
  D-Fructose 1,6-bisphosphate + H2O => Phosphate + D-Fructose 6-phosphate; tissue kidney; activated by Mg2+; Hill coefficient(Mg2+) 1.4 ± 0.1, S_half(Mg2+) 0.00095 M, concentration(Mg2+) 0 to 0.002 M, kcat 15 ± 4 s^-1, concentration(D-Fructose 1,6-bisphosphate) 1.75e-05 M
  D-Fructose 1,6-bisphosphate + H2O => Phosphate + D-Fructose 6-phosphate; tissue kidney; activated by Mg2+; inhibited by AMP; concentration(AMP) 1e-07 to 0.1 M, Hill coefficient(AMP) 2, concentration(Mg2+) 0.002 M, kcat 22 ± 1 s^-1, concentration(D-Fructose 1,6-bisphosphate) 3.5e-05 M, Ki(AMP) 1.34e-05 M
  H2O + D-Fructose 1,6-bisphosphate => Phosphate + D-Fructose 6-phosphate; tissue kidney; activated by Mg2+; inhibited by AMP; concentration(Mg2+) 0.002 M, kcat 13 ± 1 s^-1, concentration(AMP) 1e-07 to 0.1 M, Ki(AMP) 0.014 ± 0.002 M, concentration(D-Fructose 1,6-bisphosphate) 3.5e-05 M, Ki(AMP) 1.9e-05 ± 4e-06 M
  H2O + D-Fructose 1,6-bisphosphate => Phosphate + D-Fructose 6-phosphate; tissue kidney; activated by Mg2+; inhibited by AMP; concentration(Mg2+) 0.002 M, kcat 15 ± 4 s^-1, Ki(AMP) 0.017 ± 0.017 M, concentration(AMP) 1e-07 to 0.1 M, concentration(D-Fructose 1,6-bisphosphate) 3.5e-05 M, Ki(AMP) 1.6e-06 ± 1e-07 M
  D-Fructose 1,6-bisphosphate + H2O => D-Fructose 6-phosphate + Phosphate; tissue kidney; activated by Mg2+; inhibited by D-Fructose 2,6-bisphosphate; kcat 22 ± 1 s^-1, concentration(Mg2+) 0.002 M, Ki(D-Fructose 2,6-bisphosphate) 1.1e-07 ± 1e-08 M, Km(D-Fructose 1,6-bisphosphate) 7e-07 ± 1e-07 M, concentration(D-Fructose 1,6-bisphosphate) 1.75e-05 M
  H2O + D-Fructose 1,6-bisphosphate => Phosphate + D-Fructose 6-phosphate; tissue kidney; activated by Mg2+; inhibited by D-Fructose 2,6-bisphosphate; kcat 13 ± 1 s^-1, Ki(D-Fructose 2,6-bisphosphate) 5.9e-08 ± 3e-09 M, Km(D-Fructose 1,6-bisphosphate) 1.6e-06 ± 3e-07 M, concentration(Mg2+) 0.002 M, concentration(D-Fructose 1,6-bisphosphate) 1.75e-05 M
  H2O + D-Fructose 1,6-bisphosphate => D-Fructose 6-phosphate + Phosphate; tissue kidney; activated by Mg2+; inhibited by D-Fructose 2,6-bisphosphate; Km(D-Fructose 1,6-bisphosphate) 3.3e-06 ± 1.8e-06 M, concentration(D-Fructose 1,6-bisphosphate) 1.75e-05 M, Ki(D-Fructose 2,6-bisphosphate) 6.4e-08 ± 4e-09 M, kcat 15 ± 4 s^-1, concentration(Mg2+) 0.002 M
Sus scrofa: fructose-bisphosphatase (EC 3.1.3.11), FBP1 (P00636). Source: Directed Mutations in the poorly defined region of porcine liver fructose-1,6-biphosphatase significantly affect catalysis and the mechanism of AMP inhibition (PMID 9651342).
  H2O + D-Fructose 1,6-bisphosphate => D-Fructose 6-phosphate + Phosphate; tissue liver; inhibited by D-Fructose 2,6-bisphosphate, AMP; cofactor Mg2+; rate law Steady-state random; recombinant; pH 7.5, 25 °C; Hill coefficient(AMP) 2, Km(Mg2+) 4.9e-07 ± 1e-08 M^2, Ki(D-Fructose 2,6-bisphosphate) 2.4e-07 ± 8e-08 M, Ki(AMP) 2.05e-11 ± 5e-12 M^2, kcat 21 ± 2.2 s^-1, concentration(AMP) 0 to 2.66e-05 M, Hill coefficient(Mg2+) 1.94 ± 0.04, concentration(D-Fructose 1,6-bisphosphate) 2e-05 M, concentration(Mg2+) 0.004 to 0.04 M, Km(D-Fructose 1,6-bisphosphate) 2.8e-06 ± 1e-07 M
  H2O + D-Fructose 1,6-bisphosphate => Phosphate + D-Fructose 6-phosphate; tissue liver; inhibited by D-Fructose 2,6-bisphosphate, AMP; cofactor Mg2+; rate law Steady-state random; recombinant; pH 8.5, 22 °C; kcat 9.1 ± 2.6 s^-1, Km(Mg2+) 1.4e-07 ± 3e-08 M^2, Km(D-Fructose 1,6-bisphosphate) 2.2e-06 ± 8e-08 M, Hill coefficient(Mg2+) 2.2 ± 0.1, concentration(Mg2+) 0.009 to 0.05 M, Ki(AMP) 5.37e-11 ± 6.4e-12 M^2, concentration(D-Fructose 1,6-bisphosphate) 2e-05 M, Ki(D-Fructose 2,6-bisphosphate) 2.4e-07 ± 2e-08 M, Hill coefficient(AMP) 1, concentration(AMP) 0 to 1e-05 M